Relations of Homo sapiens IGF2BP3 in Comparative Toxicogenomics Database, through Pathway Commons
Pathway Commons computed the links between genes from records about chemicals. Many just mean that two genes share a chemical or a treatment in the cited papers.

IGF2BP3 has its expression controlled by INS [PMID 28628672]; NOG [PMID 27188386]; PPARA [PMID 19710929].
IGF2BP3 has its state changed by OGA.
IGF2BP3 is affected by (-)-epigallocatechin 3-gallate [PMID 22079256]; 2-methylcholine [PMID 21179406]; 3-isobutyl-1-methyl-7H-xanthine [PMID 28628672]; 4,4'-sulfonyldiphenol [PMID 28628672, 31601247]; Aflatoxin B2 alpha [PMID 30157460]; Arsenic [PMID 35363433]; BKM120 [PMID 36139627]; Bisphenol B [PMID 34186270]; CGP 52608 [PMID 28238834]; FR900359 [PMID 37730182]; Lactic Acid [PMID 30851411]; S-(1,2-dichlorovinyl)-L-cysteine [PMID 35811015]; aflatoxin B1 [PMID 27153756]; aristolochic acid A [PMID 33212167]; asbestos [PMID 21563230]; benzo[a]pyrene [PMID 20106945, 21632981, 27901495]; benzo[a]pyrene diol epoxide I [PMID 19150397, 20018196]; benzo[e]pyrene [PMID 30157460]; berberine [PMID 36822301]; bisphenol A [PMID 28628672, 31601247, 34186270]; bisphenol F [PMID 28628672, 31601247, 34186270]; carbamazepine [PMID 25979313]; chloroquine [PMID 36822301]; cobalt dichloride [PMID 19320972]; coumarin [PMID 35688186].
IGF2BP3 is affected by cycloheximide [PMID 36822301]; cyclosporin A [PMID 20106945, 25562108, 27989131]; dexamethasone [PMID 28628672]; dorsomorphin [PMID 27188386]; doxorubicin [PMID 29803840]; enzyme inhibitor [PMID 23301498]; formaldehyde [PMID 23649840]; fulvestrant [PMID 31601247]; indometacin [PMID 28628672]; ivermectin [PMID 32959892]; lead(0) [PMID 28903495]; lipopolysaccharide [PMID 35811015]; methapyrilene [PMID 30157460]; methyl methanesulfonate [PMID 23649840]; pirinixic acid [PMID 19710929]; potassium chromate [PMID 22079256]; quercetin [PMID 21632981]; ribonucleotide; sodium arsenite [PMID 29301061]; sotorasib [PMID 36139627]; temozolomide [PMID 31758290]; testosterone [PMID 33359661]; tetrahydropalmatine [PMID 20109541]; thimerosal [PMID 27188386]; torcetrapib [PMID 23228038].
IGF2BP3 is affected by trametinib [PMID 36139627]; trichostatin A [PMID 15901671, 26272509, 27188386]; troglitazone [PMID 19140230]; urethane [PMID 28818685]; valproic acid [PMID 15901671, 23179753, 25979313, 27188386, 28001369, 29154799]; vorinostat [PMID 27188386].
IGF2BP3 is in a complex with RORA; TRIM21.